Exchange in Escherichia coli 042
Subsystem of iEC042_1314, a genome-scale metabolic model of Escherichia coli 042. It holds 4 reactions and 5 genes.

1. O-acetyl-L-serine sulfhydrylase, EC 2.5.1.47
   O-Acetyl-L-serine + Thiosulfate → Acetate + S-Sulfo-L-cysteine  (cytosol)
   Genes: cysM [EC042_2630]

2. Glutathione peridoxase, EC 1.11.1.9
   2 Reduced glutathione + Hydrogen peroxide → Oxidized glutathione + 2 H2O  (cytosol)
   Genes: btuE [EC042_1877]

3. Agmatine/putrescine antiporter (periplasm)
   Agmatine [periplasm] + Putrescine [cytosol] ⇌ Agmatine [cytosol] + Putrescine [periplasm]
   Genes: pheP [EC042_0610]

4. Diguanylate cyclase
   2 GTP → Cyclic diguanosine monophosphate + 2 Diphosphate  (cytosol)
   Genes: EC042_1648 or EC042_1647

Genes: cysM, btuE, pheP, EC042_1648, EC042_1647